ModelSEED model template for microbial. Each reaction is followed by the functional roles that bring it into a model.

3-phosphoadenylylsulfate + Estradiol <=> Adenosine 3-5-bisphosphate + H+ + Estradiol-17beta 3-sulfate (rxn00385; conditional)
NAD + Pregnenolone <=> NADH + H+ + Progesterone (rxn01586; conditional)
  requires: 3beta-hydroxy-Delta5-steroid dehydrogenase (EC 1.1.1.145)
NADH + H+ + Progesterone <=> NAD + 20alpha-Hydroxyprogesterone (rxn01582; conditional)
  requires: 20alpha-hydroxysteroid dehydrogenase (EC 1.1.1.149)
NAD + 17alpha-Estradiol <=> NADH + H+ + Estrone (rxn01688; conditional)
  requires: estradiol 17alpha-dehydrogenase (EC 1.1.1.148)
3-phosphoadenylylsulfate + Estrone <=> Adenosine 3-5-bisphosphate + H+ + Estrone 3-sulfate (rxn01690; conditional)
H2O + Estrone 3-sulfate <=> Sulfate + H+ + Estrone (rxn02798; conditional)
NADH + O2 + H+ + Estrone <=> H2O + NAD + 2-Hydroxyestrone (rxn01694; conditional)
  requires: unspecific monooxygenase (EC 1.14.14.1)
S-Adenosyl-L-methionine + 2-Hydroxyestrone <=> S-Adenosyl-homocysteine + H+ + 2-Methoxyestrone (rxn03258; conditional)
3-phosphoadenylylsulfate + 2-Methoxyestrone <=> Adenosine 3-5-bisphosphate + H+ + 2-Methoxyestrone 3-sulfate (rxn00386; conditional)
NADP + 17alpha-Estradiol <=> NADPH + H+ + Estrone (rxn01689; conditional)
  requires: estradiol 17alpha-dehydrogenase (EC 1.1.1.148)
NADPH + O2 + H+ + Estrone <=> H2O + NADP + 2-Hydroxyestrone (rxn01695; conditional)
  requires: unspecific monooxygenase (EC 1.14.14.1)
NAD + Estradiol <=> NADH + H+ + Estrone (rxn01692; conditional)
  requires: 3(or 17)beta-hydroxysteroid dehydrogenase (EC 1.1.1.51) OR estradiol 17beta-dehydrogenase (EC 1.1.1.62)
NADPH + O2 + H+ + Estrone <=> H2O + NADP + 16alpha-Hydroxyestrone (rxn01696; conditional)
  requires: unspecific monooxygenase (EC 1.14.14.1)
NAD + Estriol <=> NADH + H+ + 16alpha-Hydroxyestrone (rxn03200; conditional)
  requires: estradiol 17beta-dehydrogenase (EC 1.1.1.62)
NADP + Estriol <=> NADPH + H+ + 16alpha-Hydroxyestrone (rxn03201; conditional)
  requires: estradiol 17beta-dehydrogenase (EC 1.1.1.62)
NADP + Estradiol <=> NADPH + H+ + Estrone (rxn01693; conditional)
  requires: 3(or 17)beta-hydroxysteroid dehydrogenase (EC 1.1.1.51) OR estradiol 17beta-dehydrogenase (EC 1.1.1.62)
UDPglucuronate + Estrone <=> UDP + H+ + Estrone glucuronide (rxn01697; conditional)
NAD + Androsterone <=> NADH + H+ + Androstanedione (rxn01793; conditional)
  requires: 3(or 17)alpha-hydroxysteroid dehydrogenase (EC 1.1.1.209) OR 3alpha-hydroxysteroid dehydrogenase (A-specific) (EC 1.1.1.213) OR 3alpha-hydroxysteroid dehydrogenase (B-specific) (EC 1.1.1.50)
NADPH + H+ + Androstenedione => NADP + Androstanedione (rxn22407; gapfilling)
NAD + DHA <=> NADH + H+ + Androstenedione (rxn01337; conditional)
  requires: 3beta-hydroxy-Delta5-steroid dehydrogenase (EC 1.1.1.145)
17alpha-Hydroxyprogesterone <=> Acetaldehyde + Androstenedione (rxn01341; conditional)
17alpha-Hydroxypregnenolone <=> Acetaldehyde + DHA (rxn12159; conditional)
3-phosphoadenylylsulfate + DHA <=> Adenosine 3-5-bisphosphate + H+ + Dehydroepiandrosterone sulfate (rxn02445; conditional)
H2O + Dehydroepiandrosterone sulfate <=> Sulfate + H+ + DHA (rxn02444; conditional)
NADPH + O2 + H+ + DHA <=> H2O + NADP + 16alpha-Hydroxydehydroepiandrosterone (rxn02448; conditional)
  requires: unspecific monooxygenase (EC 1.14.14.1)
NADH + H+ + 4-Androsten-16alpha-ol-3,17-dione <=> NAD + 16alpha-Hydroxydehydroepiandrosterone (rxn03198; conditional)
  requires: 3beta-hydroxy-Delta5-steroid dehydrogenase (EC 1.1.1.145)
NADP + Androsterone <=> NADPH + H+ + Androstanedione (rxn01794; conditional)
  requires: 3(or 17)alpha-hydroxysteroid dehydrogenase (EC 1.1.1.209) OR 3alpha-hydroxysteroid dehydrogenase (A-specific) (EC 1.1.1.213) OR 3alpha-hydroxysteroid dehydrogenase (B-specific) (EC 1.1.1.50)
UDPglucuronate + Androsterone <=> UDP + H+ + Androsterone glucuronide (rxn01795; conditional)
NADH + O2 + H+ + Estradiol <=> H2O + NAD + 2-OH-Estradiol (rxn02214; conditional)
  requires: unspecific monooxygenase (EC 1.14.14.1)
S-Adenosyl-L-methionine + 2-OH-Estradiol <=> S-Adenosyl-homocysteine + H+ + 2-Methoxyestradiol-17beta (rxn03260; conditional)
3-phosphoadenylylsulfate + 2-Methoxyestradiol-17beta <=> Adenosine 3-5-bisphosphate + H+ + 2-Methoxyestradiol-17beta 3-sulfate (rxn00387; conditional)
NADPH + O2 + H+ + Estradiol <=> H2O + NADP + Estriol (rxn02215; conditional)
  requires: unspecific monooxygenase (EC 1.14.14.1)
UDPglucuronate + Estriol <=> UDP + H+ + 16-Glucuronide-estriol (rxn03202; conditional)
NADPH + O2 + H+ + Estradiol <=> H2O + NADP + 2-OH-Estradiol (rxn02216; conditional)
  requires: unspecific monooxygenase (EC 1.14.14.1)
UDPglucuronate + Estradiol <=> UDP + H+ + Estradiol-17beta 3-glucuronide (rxn02217; conditional)
NADP + 17alpha,20alpha-Dihydroxypregn-4-en-3-one <=> NADPH + H+ + 17alpha-Hydroxyprogesterone (rxn02384; conditional)
  requires: 20alpha-hydroxysteroid dehydrogenase (EC 1.1.1.149)
O2 + 2 H+ + 17alpha-Hydroxyprogesterone + Reducedferredoxin <=> H2O + 21-Deoxycortisol + Oxidizedferredoxin (rxn11982; conditional)
NAD + 17alpha-Hydroxypregnenolone <=> NADH + H+ + 17alpha-Hydroxyprogesterone (rxn02385; conditional)
  requires: 3beta-hydroxy-Delta5-steroid dehydrogenase (EC 1.1.1.145)
NADPH + H+ + Aldosterone <=> NADP + 11beta,21-Dihydroxy-3,20-oxo-5beta-pregnan-18-al (rxn02636; conditional)
NAD + 3alpha,11beta,21-Trihydroxy-20-oxo-5beta-pregnan-18-al <=> NADH + H+ + 11beta,21-Dihydroxy-3,20-oxo-5beta-pregnan-18-al (rxn03305; conditional)
  requires: 3alpha-hydroxysteroid dehydrogenase (B-specific) (EC 1.1.1.50)
NADP + 3alpha,11beta,21-Trihydroxy-20-oxo-5beta-pregnan-18-al <=> NADPH + H+ + 11beta,21-Dihydroxy-3,20-oxo-5beta-pregnan-18-al (rxn03306; conditional)
  requires: 3alpha-hydroxysteroid dehydrogenase (B-specific) (EC 1.1.1.50)
NAD + 21-Hydroxypregnenolone <=> NADH + H+ + DOC (rxn02905; conditional)
  requires: 3beta-hydroxy-Delta5-steroid dehydrogenase (EC 1.1.1.145)
O2 + 2 H+ + DOC + Reducedferredoxin <=> H2O + Corticosterone + Oxidizedferredoxin (rxn06507; conditional)
NAD + Corticosterone <=> NADH + H+ + 11-Dehydrocorticosterone (rxn02717; gapfilling)
NADP + Corticosterone <=> NADPH + H+ + 11-Dehydrocorticosterone (rxn02718; conditional)
  requires: 11beta-hydroxysteroid dehydrogenase (EC 1.1.1.146)
NAD + Etiocholan-3alpha-ol-17-one <=> NADH + H+ + 5beta-Androstane-3,17-dione (rxn03000; conditional)
  requires: 3alpha-hydroxy-5beta-androstane-17-one 3alpha-dehydrogenase (EC 1.1.1.152) OR 3alpha-hydroxysteroid dehydrogenase (B-specific) (EC 1.1.1.50)
NADP + 5beta-Androstane-3,17-dione <=> NADPH + H+ + Androstenedione (rxn14099; conditional)
NADP + Etiocholan-3alpha-ol-17-one <=> NADPH + H+ + 5beta-Androstane-3,17-dione (rxn03001; conditional)
  requires: 3alpha-hydroxysteroid dehydrogenase (B-specific) (EC 1.1.1.50)
UDPglucuronate + Etiocholan-3alpha-ol-17-one <=> UDP + H+ + Etiocholan-3alpha-ol-17-one 3-glucuronide (rxn03024; conditional)
NADPH + O2 + H+ + 17alpha-Hydroxypregnenolone <=> H2O + NADP + 17alpha,21-Dihydroxypregnenolone (rxn03196; conditional)
  requires: steroid 21-monooxygenase (EC 1.14.99.10)
O2 + 2 H+ + 17alpha,21-Dihydroxypregnenolone + Reducedferredoxin <=> H2O + 11beta,17alpha,21-Trihydroxypregnenolone + Oxidizedferredoxin (rxn12002; conditional)
NADH + H+ + Cortisol <=> NAD + 11beta,17alpha,21-Trihydroxypregnenolone (rxn02038; conditional)
  requires: 3beta-hydroxy-Delta5-steroid dehydrogenase (EC 1.1.1.145)
NAD + Cortolone <=> NADH + H+ + Urocortisone (rxn03301; conditional)
  requires: 3alpha(or 20beta)-hydroxysteroid dehydrogenase (EC 1.1.1.53)
NAD + Urocortisone <=> NADH + H+ + 4,5beta-Dihydrocortisone (rxn03299; conditional)
  requires: 3alpha-hydroxysteroid dehydrogenase (B-specific) (EC 1.1.1.50)
NADP + 4,5beta-Dihydrocortisone <=> NADPH + H+ + Cortisone (rxn02070; conditional)
NAD + Cortisol <=> NADH + H+ + Cortisone (rxn02034; conditional)
NADP + Cortisol <=> NADPH + H+ + Cortisone (rxn02035; conditional)
  requires: 11beta-hydroxysteroid dehydrogenase (EC 1.1.1.146)
NAD + Cortol <=> NADH + H+ + Urocortisol (rxn03304; conditional)
  requires: 3alpha(or 20beta)-hydroxysteroid dehydrogenase (EC 1.1.1.53)
NAD + Urocortisol <=> NADH + H+ + 5beta-Pregnane-11beta,17alpha,21-triol-3,20-dione (rxn03302; conditional)
  requires: 3alpha-hydroxysteroid dehydrogenase (B-specific) (EC 1.1.1.50)
NADP + 5beta-Pregnane-11beta,17alpha,21-triol-3,20-dione <=> NADPH + H+ + Cortisol (rxn02039; conditional)
NAD + Tetrahydrocorticosterone <=> NADH + H+ + 5beta-Pregnane-11beta,21-diol-3,20-dione (rxn03307; conditional)
  requires: 3alpha-hydroxysteroid dehydrogenase (B-specific) (EC 1.1.1.50)
NADP + Tetrahydrocorticosterone <=> NADPH + H+ + 5beta-Pregnane-11beta,21-diol-3,20-dione (rxn03308; conditional)
  requires: 3alpha-hydroxysteroid dehydrogenase (B-specific) (EC 1.1.1.50)
NADP + Tetrahydrocorticosterone <=> NADPH + H+ + 5beta-Pregnane-3alpha,21-diol-11,20-dione (rxn03310; conditional)
  requires: 11beta-hydroxysteroid dehydrogenase (EC 1.1.1.146)
NAD + 5beta-Pregnane-3alpha,21-diol-11,20-dione <=> NADH + H+ + 21-Hydroxy-5beta-pregnane-3,11,20-trione (rxn03311; conditional)
  requires: 3alpha-hydroxysteroid dehydrogenase (B-specific) (EC 1.1.1.50)
2 H+ + 11-Dehydrocorticosterone <=> 21-Hydroxy-5beta-pregnane-3,11,20-trione (rxn15895; gapfilling)
NAD + 3alpha,20alpha,21-Trihydroxy-5beta-pregnane-11-one <=> NADH + H+ + 5beta-Pregnane-3alpha,21-diol-11,20-dione (rxn03313; conditional)
  requires: 3alpha(or 20beta)-hydroxysteroid dehydrogenase (EC 1.1.1.53)
NADP + 5beta-Pregnane-3alpha,21-diol-11,20-dione <=> NADPH + H+ + 21-Hydroxy-5beta-pregnane-3,11,20-trione (rxn03312; conditional)
  requires: 3alpha-hydroxysteroid dehydrogenase (B-specific) (EC 1.1.1.50)
NAD + Diol <=> NADH + H+ + 3alpha-Hydroxy-5beta-pregnane-20-one (rxn03316; conditional)
  requires: 3alpha(or 20beta)-hydroxysteroid dehydrogenase (EC 1.1.1.53)
NAD + 3alpha-Hydroxy-5beta-pregnane-20-one <=> NADH + H+ + 5beta-Pregnane-3,20-dione (rxn03314; conditional)
  requires: 3alpha-hydroxysteroid dehydrogenase (B-specific) (EC 1.1.1.50)
NADPH + H+ + Progesterone <=> NADP + 5beta-Pregnane-3,20-dione (rxn01588; conditional)
  requires: 3-oxo-5beta-steroid 4-dehydrogenase (EC 1.3.99.6)
NADP + 3alpha-Hydroxy-5beta-pregnane-20-one <=> NADPH + H+ + 5beta-Pregnane-3,20-dione (rxn03315; conditional)
  requires: 3alpha-hydroxysteroid dehydrogenase (B-specific) (EC 1.1.1.50)
NADH + H+ + Cortodoxone <=> NAD + 17alpha,21-Dihydroxypregnenolone (rxn03317; conditional)
  requires: 3beta-hydroxy-Delta5-steroid dehydrogenase (EC 1.1.1.145)
NADPH + O2 + H+ + 20alpha-Hydroxycholesterol <=> H2O + NADP + 17alpha,20alpha-Dihydroxycholesterol (rxn03320; conditional)
O2 + 2 H+ + Cortodoxone + Reducedferredoxin <=> H2O + Cortisol + Oxidizedferredoxin (rxn06262; conditional)
NAD + 11beta-Hydroxytestosterone <=> NADH + H+ + 4-Androsten-11beta-ol-3,17-dione (rxn14007; conditional)
  requires: estradiol 17beta-dehydrogenase (EC 1.1.1.62)
NADP + 4-Androsten-11beta-ol-3,17-dione <=> NADPH + H+ + Adrenosterone (rxn03256; conditional)
  requires: 11beta-hydroxysteroid dehydrogenase (EC 1.1.1.146)
NADPH + H+ + Androstanolone <=> NADP + Androstan-3alpha,17beta-diol (rxn14041; conditional)
  requires: 3alpha-hydroxysteroid dehydrogenase (B-specific) (EC 1.1.1.50)
NADPH + O2 + H+ + Pregnenolone <=> H2O + NADP + 7alpha-Hydroxypregnenolone (rxn14164; conditional)
NADP + Allopregnan-20alpha-ol-3-one <=> NADPH + H+ + 5alpha-Pregnane-3,20-dione (rxn14177; conditional)
  requires: 20alpha-hydroxysteroid dehydrogenase (EC 1.1.1.149)
NADP + 5alpha-Pregnane-3,20-dione <=> NADPH + H+ + Progesterone (rxn01583; conditional)
NADPH + H+ + Progesterone <=> NADP + 20alpha-Hydroxyprogesterone (rxn01584; conditional)
  requires: 20alpha-hydroxysteroid dehydrogenase (EC 1.1.1.149)
NADP + 11beta-Hydroxytestosterone <=> NADPH + H+ + 4-Androsten-11beta-ol-3,17-dione (rxn14276; conditional)
  requires: estradiol 17beta-dehydrogenase (EC 1.1.1.62)
4-Androsten-11beta-ol-3,17-dione => Cortisol (rxn15896; gapfilling)
NADP + 5beta-Dihydrotestosterone <=> NADPH + H+ + Testosterone (rxn14291; conditional)
NADH + H+ + Testosterone <=> NAD + Androstenediol (rxn01809; conditional)
  requires: 3beta-hydroxy-Delta5-steroid dehydrogenase (EC 1.1.1.145)
NAD + Androstenediol <=> NADH + H+ + DHA (rxn02446; conditional)
  requires: 3(or 17)beta-hydroxysteroid dehydrogenase (EC 1.1.1.51)
NADPH + O2 + H+ + DHA <=> H2O + NADP + 7alpha-OH-DHEA (rxn14327; conditional)
NADPH + H+ + Allopregnan-20alpha-ol-3-one <=> NADP + Allopregnane-3alpha,20alpha-diol (rxn14375; conditional)
  requires: 3alpha-hydroxysteroid dehydrogenase (A-specific) (EC 1.1.1.213)
NADP + Allopregnane-3alpha,20alpha-diol <=> NADPH + H+ + 3-alpha-OH DHP (rxn14179; conditional)
  requires: 20alpha-hydroxysteroid dehydrogenase (EC 1.1.1.149)
NADPH + H+ + 5alpha-Pregnane-3,20-dione <=> NADP + 3-alpha-OH DHP (rxn14124; conditional)
  requires: 3alpha-hydroxysteroid dehydrogenase (A-specific) (EC 1.1.1.213)
Aldosterone <=> Aldosterone hemiacetal (rxn15879; gapfilling)
UDPglucuronate + Testosterone <=> UDP + H+ + Testosterone glucuronide (rxn01812; conditional)
NADP + Androstenediol <=> NADPH + H+ + DHA (rxn02447; conditional)
  requires: 3(or 17)beta-hydroxysteroid dehydrogenase (EC 1.1.1.51)
UDPglucuronate + 2-Methoxyestrone <=> UDP + H+ + 2-Methoxyestrone 3-glucuronide (rxn03025; conditional)
UDPglucuronate + 2-Methoxyestradiol-17beta <=> UDP + H+ + 2-Methoxy-estradiol-17beta 3-glucuronide (rxn03026; conditional)
NADPH + H+ + 4,5beta-Dihydrocortisone <=> NADP + Urocortisone (rxn03300; conditional)
  requires: 3alpha-hydroxysteroid dehydrogenase (B-specific) (EC 1.1.1.50)
NADP + Urocortisol <=> NADPH + H+ + 5beta-Pregnane-11beta,17alpha,21-triol-3,20-dione (rxn03303; conditional)
  requires: 3alpha-hydroxysteroid dehydrogenase (B-specific) (EC 1.1.1.50)
O2 + 2 H+ + Progesterone + Reducedferredoxin <=> H2O + 11beta-Hydroxyprogesterone + Oxidizedferredoxin (rxn06133; conditional)
NADPH + H+ + Allopregnane-21-ol-3,20-dione <=> NADP + 5-alpha-THDOC (rxn14176; conditional)
  requires: 3alpha-hydroxysteroid dehydrogenase (A-specific) (EC 1.1.1.213)
NADPH + H+ + DOC <=> NADP + Allopregnane-21-ol-3,20-dione (rxn14322; conditional)

These steps belong to the pathway Steroid hormone biosynthesis.